A drug

Properties
- Formula: C29H28N6O2. HCl. H2O
- Exact mass: 546.2146
- Mol weight: 547.05

Efficacy
- Antineoplastic, Receptor tyrosine kinase inhibitor

Diseases
- Non-small cell lung cancer (MET exon 14 skipping)

Targets
- MET* [HSA_VAR:4233v4]

Pathways of the targets
- Ras signaling pathway (hsa04014)
- PI3K-Akt signaling pathway (hsa04151)
- Pathways in cancer (hsa05200)
- Transcriptional misregulation in cancer (hsa05202)
- Non-small cell lung cancer (hsa05223)

Networks
- Non-small cell lung cancer (nt06266)

Metabolism
- Enzyme: CYP3A4, CYP2C8

Class
- Antineoplastic
- DG01918  Tyrosine kinase inhibitor
- DG01917  Receptor tyrosine kinase inhibitor
- Metabolizing enzyme substrate
- DG02918  CYP2C8 substrate
- DG01633  CYP3A/CYP3A4 substrate
- DG02913  CYP3A4 substrate

The drug described above: Tepotinib hydrochloride (USAN)
KEGG drug D11073
Also called: Tepotinib hydrochloride hydrate (JAN); Tepmetko (TN)

Classification
- Anatomical Therapeutic Chemical (ATC) classification > L ANTINEOPLASTIC AND IMMUNOMODULATING AGENTS > L01 ANTINEOPLASTIC AGENTS > L01E PROTEIN KINASE INHIBITORS > L01EP Cellular-mesenchymal-epithelial transition factor (c-MET) kinase inhibitors > L01EP02 Tepotinib
- USP drug classification > Antineoplastics > Molecular Target Inhibitors > MET Inhibitors > Tepotinib
- Therapeutic category of drugs in Japan > 4  Agents affecting cellular function > 42  Antineoplastics > 429  Miscellaneous > 4291  Other Antitumors
- Drug groups > Antineoplastic > DG01918  Tyrosine kinase inhibitor > DG01917  Receptor tyrosine kinase inhibitor > DG03087  Tepotinib
- Drug groups > Metabolizing enzyme substrate > DG02918  CYP2C8 substrate > DG03087  Tepotinib
- Drug groups > Metabolizing enzyme substrate > DG01633  CYP3A/CYP3A4 substrate > DG02913  CYP3A4 substrate > DG03087  Tepotinib
- Target-based classification of drugs > Protein kinases > Receptor tyrosine kinases (RTK) > MET family > MET* [HSA_VAR:4233v4]
- New drug approvals in the USA [br08319.html] > New molecular entities and new therapeutic biological products
- New drug approvals in Japan [br08318.html] > Drugs with new active ingredients
- New drug approvals in the USA, Europe and Japan [br08328.html] > Approval dates by FDA, EMA and PMDA
- Drug metabolizing enzymes and transporters [br08309.html] > Drug metabolizing enzymes
- Pharmacogenomic biomarkers [br08341.html] > Somatic variations in targeted cancer therapies

Comment
- Therapeutic category: 4291
- ATC code: L01EP02
- Chemical structure group: DG03087
- Product (DG03087): D11073<JP/US>

Cross-references
- PubChem: 375581020
